Mechanosensitive channel MscK (mscK, b0465, UniProt P77338)

Organism: Escherichia coli K-12 MG1655
General function: transmembrane transport
Specific function: Mechanosensitive channel that opens in response to membrane tension and specific ionic conditions. Requires high concentrations of external K(+), NH(4)(+), Rb(+) or Cs(+) to gate. May participate in the regulation of osmotic pressure changes within the cell, although it does not appear to have a major role in osmolarity regulation. Forms an ion channel of 1.0 nanosiemens conductance. The channel can remain active for between 30 seconds and over 3 minutes; it does not desensitize upon extended pressure. Its activity is masked in wild-type cells by the MscS channel.

Gene Ontology:
Function: cellular response to osmotic stress; cellular water homeostasis; integral component of membrane; plasma membrane; potassium ion transport; transmembrane transport